Biosynthesis of antibiotics (part 2 of 6)
KEGG reference pathway map01130

Reactions
- Reaction R01529: D-Ribulose 5-phosphate <=> D-Xylulose 5-phosphate [EC 5.1.3.1]. Enzyme: ribulose-phosphate 3-epimerase.
- 6-Phospho-D-gluconate <=> D-Ribulose 5-phosphate. Reaction R10221: 6-Phospho-D-gluconate + NAD+ <=> D-Ribulose 5-phosphate + CO2 + NADH + H+ [EC 1.1.1.343, 1.1.1.351]. Enzyme: phosphogluconate dehydrogenase (NAD+-dependent, decarboxylating).
- AMP <=> ADP. Reaction R00333: Nucleoside triphosphate + AMP <=> NDP + ADP [EC 2.7.4.10]. Enzyme: nucleoside-triphosphate---adenylate kinase.
- (S)-Malate <=> Oxaloacetate. Reaction R00342: (S)-Malate + NAD+ <=> Oxaloacetate + NADH + H+ [EC 1.1.1.299, 1.1.1.37]. Enzyme: malate dehydrogenase [NAD(P)+].
- Oxaloacetate <=> Phosphoenolpyruvate. Reaction R00341: ATP + Oxaloacetate <=> ADP + Phosphoenolpyruvate + CO2 [EC 4.1.1.49]. Enzyme: phosphoenolpyruvate carboxykinase (ATP).
- Oxaloacetate <=> Phosphoenolpyruvate. Reaction R00431: GTP + Oxaloacetate <=> GDP + Phosphoenolpyruvate + CO2 [EC 4.1.1.32]. Enzyme: phosphoenolpyruvate carboxykinase (GTP).
- Oxaloacetate <=> Phosphoenolpyruvate. Reaction R00726: ITP + Oxaloacetate <=> IDP + Phosphoenolpyruvate + CO2 [EC 4.1.1.32]. Enzyme: phosphoenolpyruvate carboxykinase (GTP).
- Citrate <=> Oxaloacetate + Acetyl-CoA. Reaction R00351: Citrate + CoA <=> Acetyl-CoA + H2O + Oxaloacetate [EC 2.3.3.1, 2.3.3.16, 2.3.3.3, 2.3.3.5]. Enzyme: 4.1.3.8 Transferred to.
- Citrate <=> Oxaloacetate + Acetyl-CoA. Reaction R00352: ATP + Citrate + CoA <=> ADP + Orthophosphate + Acetyl-CoA + Oxaloacetate [EC 2.3.3.8]. Enzyme: 4.1.3.9 Transferred to.
- L-Aspartate <=> Oxaloacetate. Reaction R00355: L-Aspartate + 2-Oxoglutarate <=> Oxaloacetate + L-Glutamate [EC 2.6.1.1]. Enzyme: aspartate transaminase.
- (S)-Malate <=> Oxaloacetate. Reaction R00361: (S)-Malate + Quinone <=> Oxaloacetate + Hydroquinone [EC 1.1.5.4]. Enzyme: 1.1.99.17 Transferred to.
- Succinate <=> Succinyl-CoA. Reaction R00405: ATP + Succinate + CoA <=> ADP + Orthophosphate + Succinyl-CoA [EC 6.2.1.5]. Enzyme: succinate---CoA ligase (ADP-forming).
- Succinate <=> Succinyl-CoA. Reaction R00432: GTP + Succinate + CoA <=> GDP + Orthophosphate + Succinyl-CoA [EC 6.2.1.4]. Enzyme: succinate---CoA ligase (GDP-forming).
- L-Aspartate <=> 4-Phospho-L-aspartate. Reaction R00480: ATP + L-Aspartate <=> ADP + 4-Phospho-L-aspartate [EC 2.7.2.4]. Enzyme: aspartate kinase.
- Sulfate <=> Adenylyl sulfate. Reaction R00529: ATP + Sulfate <=> Diphosphate + Adenylyl sulfate [EC 2.7.7.4]. Enzyme: sulfate adenylyltransferase.
- O-Phospho-L-serine <=> L-Serine. Reaction R00582: O-Phospho-L-serine + H2O <=> L-Serine + Orthophosphate [EC 3.1.3.3]. Enzyme: phosphoserine phosphatase.
- L-Serine <=> Pyruvate. Reaction R00220: L-Serine <=> Pyruvate + Ammonia [EC 4.3.1.17, 4.3.1.19]. Enzyme: L-serine ammonia-lyase.
- L-Serine <=> O-Acetyl-L-serine. Reaction R00586: L-Serine + Acetyl-CoA <=> O-Acetyl-L-serine + CoA [EC 2.3.1.30]. Enzyme: serine O-acetyltransferase.
- O-Acetyl-L-serine <=> L-Cysteine. Reaction R00897: O-Acetyl-L-serine + Hydrogen sulfide <=> L-Cysteine + Acetate [EC 2.5.1.47, 2.5.1.65]. Enzyme: 4.2.99.9 Transferred to.
- L-Valine + L-Cysteine + L-2-Aminoadipate <=> delta-(L-2-Aminoadipyl)-L-cysteinyl-D-valine. Reaction R04870: L-2-Aminoadipate + L-Valine + L-Cysteine + 3 ATP + H2O <=> delta-(L-2-Aminoadipyl)-L-cysteinyl-D-valine + 3 AMP + 3 Diphosphate [EC 6.3.2.26]. Enzyme: N-(5-amino-5-carboxypentanoyl)-L-cysteinyl-D-valine synthase.
- delta-(L-2-Aminoadipyl)-L-cysteinyl-D-valine <=> Isopenicillin N. Reaction R04872: delta-(L-2-Aminoadipyl)-L-cysteinyl-D-valine + Oxygen <=> Isopenicillin N + 2 H2O [EC 1.21.3.1]. Enzyme: isopenicillin-N synthase.
- Reaction R04147: Isopenicillin N <=> Penicillin N [EC 5.1.1.17]. Enzyme: isopenicillin-N epimerase.
- Penicillin N <=> Deacetoxycephalosporin C. Reaction R05301: Penicillin N + 2-Oxoglutarate + Oxygen <=> Deacetoxycephalosporin C + Succinate + CO2 + H2O [EC 1.14.20.1]. Enzyme: deacetoxycephalosporin-C synthase.
- Isopenicillin N <=> Penicillin. Reaction R06361: Isopenicillin N + Acyl-CoA + H2O <=> Penicillin + CoA + L-2-Aminoadipate [EC 2.3.1.164]. Enzyme: isopenicillin-N N-acyltransferase.
- Penicillin <=> 6-Aminopenicillanate. Reaction R02170: Penicillin + H2O <=> Carboxylate + 6-Aminopenicillanate [EC 3.5.1.11]. Enzyme: penicillin amidase.
- Penicillin <=> Penicilloic acid. Reaction R06363: Penicillin + H2O <=> Penicilloic acid [EC 3.5.2.6]. Enzyme: beta-lactamase.
- Hydroxyurea + O-Acetyl-L-serine <=> O-Ureido-L-serine. Reaction R10461: O-Acetyl-L-serine + Hydroxyurea <=> O-Ureido-L-serine + Acetate [EC 2.6.99.3]. Enzyme: O-ureido-L-serine synthase.
- Reaction R10488: O-Ureido-L-serine <=> O-Ureido-D-serine [EC 5.1.1.19]. Enzyme: O-ureido-serine racemase.
- O-Ureido-D-serine <=> Cycloserine. Reaction R10470: O-Ureido-D-serine + ATP + H2O <=> Cycloserine + CO2 + Ammonia + ADP + Orthophosphate [EC 6.3.3.5]. Enzyme: O-ureido-D-serine cyclo-ligase.
- Glyoxylate + L-Serine <=> Hydroxypyruvate + Glycine. Reaction R00588: L-Serine + Glyoxylate <=> Hydroxypyruvate + Glycine [EC 2.6.1.45]. Enzyme: serine---glyoxylate transaminase.
- Reaction R00372: Glycine + 2-Oxoglutarate <=> Glyoxylate + L-Glutamate [EC 2.6.1.4, 2.6.1.44, 2.6.1.-]. Enzyme: glycine transaminase.
- L-Glutamate <=> 2-Oxoglutarate. Reaction R00093: 2 L-Glutamate + NAD+ <=> L-Glutamine + 2-Oxoglutarate + NADH + H+ [EC 1.4.1.14]. Enzyme: glutamate synthase (NADH).
- 2-Oxoglutarate <=> (R)-2-Hydroxybutane-1,2,4-tricarboxylate. Reaction R00271: Acetyl-CoA + H2O + 2-Oxoglutarate <=> (R)-2-Hydroxybutane-1,2,4-tricarboxylate + CoA [EC 2.3.3.14]. Enzyme: 4.1.3.22 citramalate lyase.
- (R)-2-Hydroxybutane-1,2,4-tricarboxylate <=> (Z)-But-1-ene-1,2,4-tricarboxylate. Reaction R03444: (R)-2-Hydroxybutane-1,2,4-tricarboxylate <=> (Z)-But-1-ene-1,2,4-tricarboxylate + H2O [EC 4.2.1.114, 4.2.1.-]. Enzyme: methanogen homoaconitase.
- 2-Oxoglutarate <=> Succinyl-CoA. Reaction R08549: 2-Oxoglutarate + CoA + NAD+ <=> Succinyl-CoA + CO2 + NADH + H+ [EC 1.2.1.105]. Enzyme: 2-oxoglutarate dehydrogenase system.
- L-Glutamate <=> 2-Oxoglutarate. Reaction R00114: 2 L-Glutamate + NADP+ <=> L-Glutamine + 2-Oxoglutarate + NADPH + H+ [EC 1.4.1.13]. Enzyme: 2.6.1.54 pyridoxamine-phosphate transaminase.
- L-Glutamate <=> L-Glutamyl 5-phosphate. Reaction R00239: ATP + L-Glutamate <=> ADP + L-Glutamyl 5-phosphate [EC 2.7.2.11]. Enzyme: glutamate 5-kinase.
- L-Glutamate <=> N-Acetyl-L-glutamate. Reaction R00259: Acetyl-CoA + L-Glutamate <=> CoA + N-Acetyl-L-glutamate [EC 2.3.1.1]. Enzyme: amino-acid N-acetyltransferase.
- N-Acetyl-L-glutamate <=> N-Acetyl-L-glutamate 5-phosphate. Reaction R02649: ATP + N-Acetyl-L-glutamate <=> ADP + N-Acetyl-L-glutamate 5-phosphate [EC 2.7.2.8]. Enzyme: acetylglutamate kinase.
- Acyl-carrier protein + L-Glutamate <=> gamma-L-Glutamyl-[acp]. Reaction R08905: ATP + L-Glutamate + Acyl-carrier protein <=> ADP + Orthophosphate + gamma-L-Glutamyl-[acp] [EC 6.2.1.39]. Enzyme: [butirosin acyl-carrier protein]---L-glutamate ligase.
- gamma-L-Glutamyl-[acp] <=> 4-Aminobutyryl-[acp]. Reaction R08907: gamma-L-Glutamyl-[acp] <=> 4-Aminobutyryl-[acp] + CO2 [EC 4.1.1.95]. Enzyme: L-glutamyl-[BtrI acyl-carrier protein] decarboxylase.
- 4-Aminobutyryl-[acp] <=> 4-(gamma-L-Glutamylamino)butanoyl-[acp]. Reaction R08906: ATP + L-Glutamate + 4-Aminobutyryl-[acp] <=> ADP + Orthophosphate + 4-(gamma-L-Glutamylamino)butanoyl-[acp] [EC 6.2.1.39]. Enzyme: [butirosin acyl-carrier protein]---L-glutamate ligase.
- 4-(gamma-L-Glutamylamino)butanoyl-[acp] <=> 4-(gamma-L-Glutamylamino)-(2S)-2-hydroxybutanoyl-[acp]. Reaction R08908: 4-(gamma-L-Glutamylamino)butanoyl-[acp] + Reduced FMN + Oxygen <=> 4-(gamma-L-Glutamylamino)-(2S)-2-hydroxybutanoyl-[acp] + FMN + H2O [EC 1.14.14.13]. Enzyme: 4-(gamma-L-glutamylamino)butanoyl-[BtrI acyl-carrier protein] monooxygenase.
- Ribostamycin + 4-(gamma-L-Glutamylamino)-(2S)-2-hydroxybutanoyl-[acp] <=> gamma-L-Glutamyl-butirosin B. Reaction R08909: 4-(gamma-L-Glutamylamino)-(2S)-2-hydroxybutanoyl-[acp] + Ribostamycin <=> Acyl-carrier protein + gamma-L-Glutamyl-butirosin B [EC 2.3.2.19]. Enzyme: ribostamycin 4-(gamma-L-glutamylamino)-(S)-2-hydroxybutanoate transferase.
- gamma-L-Glutamyl-butirosin B <=> Butirosin B. Reaction R08910: gamma-L-Glutamyl-butirosin B <=> Butirosin B + 5-Oxoproline [EC 4.3.2.6]. Enzyme: gamma-L-glutamyl-butirosin B gamma-glutamyl cyclotransferase.
- Reaction R08911: Butirosin B <=> Butirosin A.
- Glycine <=> L-Serine. Reaction R00945: 5,10-Methylenetetrahydrofolate + Glycine + H2O <=> Tetrahydrofolate + L-Serine [EC 2.1.2.1]. Enzyme: glycine hydroxymethyltransferase.
- L-Serine <=> L-Cysteine. Reaction R00891: L-Serine + Hydrogen sulfide <=> L-Cysteine + H2O [EC 4.2.1.22]. Enzyme: cystathionine beta-synthase.
- L-Serine <=> L-Cystathionine. Reaction R01290: L-Serine + L-Homocysteine <=> L-Cystathionine + H2O [EC 4.2.1.22]. Enzyme: cystathionine beta-synthase.
- L-Cystathionine <=> L-Cysteine. Reaction R01001: L-Cystathionine + H2O <=> L-Cysteine + Ammonia + 2-Oxobutanoate [EC 4.4.1.1]. Enzyme: cystathionine gamma-lyase.
- L-4-Hydroxyphenylglycine + L-Arginine + L-Serine <=> Nocardicin G. Reaction R10880: 5 ATP + 3 L-4-Hydroxyphenylglycine + L-Arginine + L-Serine + H2O <=> 5 AMP + 5 Diphosphate + Nocardicin G + L-4-Hydroxyphenylglycyl-L-arginine.
- Nocardicin G <=> Isonocardicin C. Reaction R10881: S-Adenosyl-L-methionine + Nocardicin G <=> 5'-Methylthioadenosine + Isonocardicin C [EC 2.5.1.38]. Enzyme: isonocardicin synthase.
- Reaction R10883: Isonocardicin C <=> Nocardicin C [EC 5.1.1.14]. Enzyme: nocardicin A epimerase.
- Nocardicin C <=> Nocardicin A. Reaction R10882: Nocardicin C + 4 Reduced ferredoxin + 4 H+ + 2 Oxygen <=> Nocardicin A + 4 Oxidized ferredoxin + 3 H2O [EC 1.14.15.43, 1.14.13.-]. Enzyme: nocardicin C N-oxygenase.
- Glycine <=> Ammonia. Reaction R01221: Glycine + Tetrahydrofolate + NAD+ <=> 5,10-Methylenetetrahydrofolate + Ammonia + CO2 + NADH + H+ [EC 1.4.1.27]. Enzyme: glycine cleavage system.
- N-Acetylornithine <=> L-Ornithine. Reaction R00669: N-Acetylornithine + H2O <=> Acetate + L-Ornithine [EC 3.5.1.14, 3.5.1.16]. Enzyme: N-acyl-aliphatic-L-amino acid amidohydrolase.
- L-Ornithine <=> L-Glutamate 5-semialdehyde. Reaction R00667: L-Ornithine + 2-Oxoglutarate <=> L-Glutamate 5-semialdehyde + L-Glutamate [EC 2.6.1.13]. Enzyme: ornithine aminotransferase.
- L-Glutamate 5-semialdehyde <=> L-Glutamyl 5-phosphate. Reaction R03313: L-Glutamate 5-semialdehyde + Orthophosphate + NADP+ <=> L-Glutamyl 5-phosphate + NADPH + H+ [EC 1.2.1.41]. Enzyme: glutamate-5-semialdehyde dehydrogenase.
- L-Ornithine <=> Putrescine. Reaction R00670: L-Ornithine <=> Putrescine + CO2 [EC 4.1.1.17]. Enzyme: ornithine decarboxylase.
- L-Ornithine <=> L-Proline. Reaction R00671: L-Ornithine <=> L-Proline + Ammonia [EC 4.3.1.12]. Enzyme: ornithine cyclodeaminase.
- L-Proline <=> (S)-1-Pyrroline-5-carboxylate. Reaction R01248: L-Proline + NAD+ <=> (S)-1-Pyrroline-5-carboxylate + NADH + H+ [EC 1.5.1.2]. Enzyme: pyrroline-5-carboxylate reductase.
- (S)-1-Pyrroline-5-carboxylate <=> (2S,5S)-trans-Carboxymethylproline. Reaction R10485: Malonyl-CoA + (S)-1-Pyrroline-5-carboxylate + H2O <=> CoA + (2S,5S)-trans-Carboxymethylproline + CO2 [EC 2.3.1.226]. Enzyme: carboxymethylproline synthase.
- (2S,5S)-trans-Carboxymethylproline <=> (3S,5S)-Carbapenam-3-carboxylic acid. Reaction R10556: ATP + (2S,5S)-trans-Carboxymethylproline <=> AMP + Diphosphate + (3S,5S)-Carbapenam-3-carboxylic acid [EC 6.3.3.6]. Enzyme: carbapenam-3-carboxylate synthase.
- (3S,5S)-Carbapenam-3-carboxylic acid <=> (5R)-Carbapen-2-em-3-carboxylate. Reaction R10415: (3S,5S)-Carbapenam-3-carboxylic acid + 2-Oxoglutarate + Oxygen <=> (5R)-Carbapen-2-em-3-carboxylate + Succinate + CO2 + H2O [EC 1.14.20.3, 1.14.20.-]. Enzyme: (5R)-carbapenem-3-carboxylate synthase.
- L-Proline <=> (S)-1-Pyrroline-5-carboxylate. Reaction R01251: L-Proline + NADP+ <=> (S)-1-Pyrroline-5-carboxylate + NADPH + H+ [EC 1.5.1.2]. Enzyme: pyrroline-5-carboxylate reductase.
- L-Proline <=> (S)-1-Pyrroline-5-carboxylate. Reaction R01253: L-Proline + Quinone <=> (S)-1-Pyrroline-5-carboxylate + Hydroquinone [EC 1.5.5.2]. Enzyme: 1.5.99.9 Transferred to.
- L-Proline <=> L-Prolyl-[pcp]. Reaction R06746: L-Proline + Peptidyl-carrier protein + ATP <=> L-Prolyl-[pcp] + AMP + Diphosphate [EC 6.2.1.53]. Enzyme: L-proline---[L-prolyl-carrier protein] ligase.
- L-Prolyl-[pcp] <=> Pyrrole-2-carbonyl-[pcp]. Reaction R06747: L-Prolyl-[pcp] + 2 Electron-transferring flavoprotein <=> Pyrrole-2-carbonyl-[pcp] + 2 Reduced electron-transferring flavoprotein [EC 1.3.8.14]. Enzyme: L-prolyl-[peptidyl-carrier protein] dehydrogenase.
- Pyrrole-2-carbonyl-[pcp] + Coumermycin D <=> Coumermycin A1. Reaction R06768: Coumermycin D + 2 Pyrrole-2-carbonyl-[pcp] <=> Coumermycin A1.
- Reaction R06775: Novclobiocin 104 + Pyrrole-2-carbonyl-[pcp] <=> Clorobiocin.
- L-Proline <=> (S)-1-Pyrroline-5-carboxylate. Reaction R10507: L-Proline + FAD <=> (S)-1-Pyrroline-5-carboxylate + FADH2 [EC 1.5.-.-].
- L-Tryptophan + L-Proline <=> Brevianamide F. Reaction R10661: L-Tryptophan + L-Proline + 2 ATP <=> Brevianamide F + 2 AMP + 2 Diphosphate.
- Brevianamide F <=> Tryprostatin B. Reaction R10340: Dimethylallyl diphosphate + Brevianamide F <=> Diphosphate + Tryprostatin B [EC 2.5.1.106]. Enzyme: tryprostatin B synthase.
- Tryprostatin B <=> 6-Hydroxytryprostatin B. Reaction R10321: Tryprostatin B + [Reduced NADPH---hemoprotein reductase] + Oxygen <=> 6-Hydroxytryprostatin B + [Oxidized NADPH---hemoprotein reductase] + H2O [EC 1.14.14.118, 1.14.13.176]. Enzyme: tryprostatin B 6-hydroxylase.
- 6-Hydroxytryprostatin B <=> Tryprostatin A. Reaction R10588: S-Adenosyl-L-methionine + 6-Hydroxytryprostatin B <=> S-Adenosyl-L-homocysteine + Tryprostatin A [EC 2.1.1.293]. Enzyme: 6-hydroxytryprostatin B O-methyltransferase.
- Tryprostatin A <=> Fumitremorgin C. Reaction R10416: Tryprostatin A + [Reduced NADPH---hemoprotein reductase] + Oxygen <=> Fumitremorgin C + [Oxidized NADPH---hemoprotein reductase] + 2 H2O [EC 1.14.19.71, 1.14.21.10]. Enzyme: 1.14.21.11 Transferred to.
- Fumitremorgin C <=> 12alpha,13alpha-Dihydroxyfumitremorgin C. Reaction R10414: Fumitremorgin C + 2 [Reduced NADPH---hemoprotein reductase] + 2 Oxygen <=> 12alpha,13alpha-Dihydroxyfumitremorgin C + 2 [Oxidized NADPH---hemoprotein reductase] + 2 H2O [EC 1.14.14.119, 1.14.13.177]. Enzyme: fumitremorgin C monooxygenase.
- 12alpha,13alpha-Dihydroxyfumitremorgin C <=> Fumitremorgin B. Reaction R10457: Dimethylallyl diphosphate + 12alpha,13alpha-Dihydroxyfumitremorgin C <=> Diphosphate + Fumitremorgin B [EC 2.5.1.110]. Enzyme: 12alpha,13alpha-dihydroxyfumitremorgin C prenyltransferase.
- Fumitremorgin B <=> Verruculogen. Reaction R10445: Fumitremorgin B + 2-Oxoglutarate + 2 Oxygen + Reduced acceptor <=> Verruculogen + Succinate + CO2 + H2O + Acceptor [EC 1.14.11.38]. Enzyme: verruculogen synthase.
- Verruculogen <=> Fumitremorgin A. Reaction R10341: Dimethylallyl diphosphate + Verruculogen <=> Diphosphate + Fumitremorgin A [EC 2.5.1.107]. Enzyme: verruculogen prenyltransferase.
- Brevianamide F <=> Deoxybrevianamide E. Reaction R10456: Dimethylallyl diphosphate + Brevianamide F <=> Diphosphate + Deoxybrevianamide E [EC 2.5.1.109]. Enzyme: brevianamide F prenyltransferase (deoxybrevianamide E-forming).
- L-Ornithine <=> L-Citrulline. Reaction R01398: Carbamoyl phosphate + L-Ornithine <=> Orthophosphate + L-Citrulline [EC 2.1.3.3]. Enzyme: ornithine carbamoyltransferase.
- L-Aspartate + L-Citrulline <=> N-(L-Arginino)succinate. Reaction R01954: ATP + L-Citrulline + L-Aspartate <=> AMP + Diphosphate + N-(L-Arginino)succinate [EC 6.3.4.5]. Enzyme: argininosuccinate synthase.
- Reaction R01086: N-(L-Arginino)succinate <=> Fumarate + L-Arginine [EC 4.3.2.1]. Enzyme: argininosuccinate lyase.
- L-Arginine <=> L-Ornithine. Reaction R00551: L-Arginine + H2O <=> L-Ornithine + Urea [EC 3.5.3.1]. Enzyme: arginase.
- L-Arginine <=> L-Citrulline. Reaction R00552: L-Arginine + H2O <=> L-Citrulline + Ammonia [EC 3.5.3.6]. Enzyme: arginine deiminase.
- L-Arginine <=> L-Citrulline. Reaction R00557: 2 L-Arginine + 4 Oxygen + 3 NADPH + 3 H+ <=> 2 Nitric oxide + 2 L-Citrulline + 3 NADP+ + 4 H2O [EC 1.14.13.39]. Enzyme: nitric-oxide synthase (NADPH).
- D-Glyceraldehyde 3-phosphate + L-Arginine <=> L-N2-(2-Carboxyethyl)arginine. Reaction R05465: D-Glyceraldehyde 3-phosphate + L-Arginine <=> L-N2-(2-Carboxyethyl)arginine + Orthophosphate [EC 2.5.1.66]. Enzyme: N2-(2-carboxyethyl)arginine synthase.
- L-N2-(2-Carboxyethyl)arginine <=> Deoxyguanidinoproclavaminic acid. Reaction R05467: L-N2-(2-Carboxyethyl)arginine + ATP <=> Deoxyguanidinoproclavaminic acid + AMP + Diphosphate [EC 6.3.3.4]. Enzyme: (carboxyethyl)arginine beta-lactam-synthase.
- Deoxyguanidinoproclavaminic acid <=> Guanidinoproclavaminic acid. Reaction R05466: Deoxyguanidinoproclavaminic acid + 2-Oxoglutarate + Oxygen <=> Guanidinoproclavaminic acid + Succinate + CO2 [EC 1.14.11.21]. Enzyme: clavaminate synthase.
- Guanidinoproclavaminic acid <=> Proclavaminic acid. Reaction R05357: Guanidinoproclavaminic acid + H2O <=> Proclavaminic acid + Urea [EC 3.5.3.22]. Enzyme: proclavaminate amidinohydrolase.
- Proclavaminic acid <=> Dihydroclavaminic acid. Reaction R05468: Proclavaminic acid + Oxygen + 2-Oxoglutarate <=> Dihydroclavaminic acid + CO2 + Succinate + H2O [EC 1.14.11.21]. Enzyme: clavaminate synthase.
- Dihydroclavaminic acid <=> Clavaminic acid. Reaction R05469: Dihydroclavaminic acid + Oxygen + 2-Oxoglutarate <=> Clavaminic acid + Succinate + CO2 + H2O [EC 1.14.11.21]. Enzyme: clavaminate synthase.
- Reaction R11033: L-Arginine <=> N(omega)-Hydroxyarginine.
- N(omega)-Hydroxyarginine <=> Hydroxyurea + L-Ornithine. Reaction R10466: N(omega)-Hydroxyarginine + H2O <=> L-Ornithine + Hydroxyurea [EC 3.5.3.25]. Enzyme: Nomega-hydroxy-L-arginine amidinohydrolase.
- L-Phenylalanine <=> Phenylpyruvate. Reaction R00688: L-Phenylalanine + H2O + NAD+ <=> Phenylpyruvate + Ammonia + NADH + H+ [EC 1.4.1.20]. Enzyme: phenylalanine dehydrogenase.
- L-Phenylalanine <=> Phenylpyruvate. Reaction R00692: L-Phenylalanine + Pyruvate <=> Phenylpyruvate + L-Alanine [EC 2.6.1.58]. Enzyme: phenylalanine(histidine) transaminase.
- L-Phenylalanine <=> Phenylpyruvate. Reaction R00694: L-Phenylalanine + 2-Oxoglutarate <=> Phenylpyruvate + L-Glutamate [EC 2.6.1.1, 2.6.1.5, 2.6.1.57, 2.6.1.9]. Enzyme: aspartate transaminase.
- (S)-Lactate <=> Pyruvate. Reaction R00703: (S)-Lactate + NAD+ <=> Pyruvate + NADH + H+ [EC 1.1.1.27]. Enzyme: L-lactate dehydrogenase.
- Isocitrate <=> 2-Oxoglutarate. Reaction R00709: Isocitrate + NAD+ <=> 2-Oxoglutarate + CO2 + NADH + H+ [EC 1.1.1.286, 1.1.1.41]. Enzyme: isocitrate---homoisocitrate dehydrogenase.
- N6-(L-1,3-Dicarboxypropyl)-L-lysine <=> L-Lysine. Reaction R00715: N6-(L-1,3-Dicarboxypropyl)-L-lysine + NAD+ + H2O <=> L-Lysine + 2-Oxoglutarate + NADH + H+ [EC 1.5.1.7]. Enzyme: saccharopine dehydrogenase (NAD+, L-lysine-forming).
- N6-(L-1,3-Dicarboxypropyl)-L-lysine <=> L-Lysine. Reaction R00716: N6-(L-1,3-Dicarboxypropyl)-L-lysine + NADP+ + H2O <=> L-Lysine + 2-Oxoglutarate + NADPH + H+ [EC 1.5.1.8]. Enzyme: saccharopine dehydrogenase (NADP+, L-lysine-forming).
- Succinate <=> Succinyl-CoA. Reaction R00727: ITP + Succinate + CoA <=> IDP + Orthophosphate + Succinyl-CoA [EC 6.2.1.4]. Enzyme: succinate---CoA ligase (GDP-forming).
- L-Tyrosine <=> 3-(4-Hydroxyphenyl)pyruvate. Reaction R00734: L-Tyrosine + 2-Oxoglutarate <=> 3-(4-Hydroxyphenyl)pyruvate + L-Glutamate [EC 2.6.1.1, 2.6.1.5, 2.6.1.57, 2.6.1.9]. Enzyme: aspartate transaminase.
- 3-(4-Hydroxyphenyl)pyruvate <=> (S)-4-Hydroxymandelate. Reaction R06632: 3-(4-Hydroxyphenyl)pyruvate + Oxygen <=> (S)-4-Hydroxymandelate + CO2 [EC 1.13.11.46]. Enzyme: 4-hydroxymandelate synthase.
- (S)-4-Hydroxymandelate <=> 4-Hydroxyphenylglyoxylate. Reaction R06633: (S)-4-Hydroxymandelate + Oxygen <=> 4-Hydroxyphenylglyoxylate + Hydrogen peroxide [EC 1.1.3.46]. Enzyme: 4-hydroxymandelate oxidase.
- Reaction R06626: 4-Hydroxyphenylglyoxylate + L-Tyrosine <=> L-4-Hydroxyphenylglycine + 3-(4-Hydroxyphenyl)pyruvate [EC 2.6.1.103]. Enzyme: (S)-3,5-dihydroxyphenylglycine transaminase.
- 3-(4-Hydroxyphenyl)pyruvate <=> 3-Dimethylallyl-4-hydroxyphenylpyruvate. Reaction R06757: 3-(4-Hydroxyphenyl)pyruvate + Dimethylallyl diphosphate <=> 3-Dimethylallyl-4-hydroxyphenylpyruvate + Diphosphate [EC 2.5.1.111]. Enzyme: 4-hydroxyphenylpyruvate 3-dimethylallyltransferase.
- 3-Dimethylallyl-4-hydroxyphenylpyruvate <=> 3-Dimethylallyl-4-hydroxymandelic acid. Reaction R06758: 3-Dimethylallyl-4-hydroxyphenylpyruvate + Oxygen <=> 3-Dimethylallyl-4-hydroxymandelic acid + CO2 [EC 1.13.11.83]. Enzyme: 4-hydroxy-3-prenylphenylpyruvate oxygenase.
- 3-Dimethylallyl-4-hydroxymandelic acid <=> 3-Dimethylallyl-4-hydroxybenzoate. Reaction R06759: 3-Dimethylallyl-4-hydroxymandelic acid + Oxygen <=> 3-Dimethylallyl-4-hydroxybenzoate + CO2 + H2O [EC 1.13.12.23]. Enzyme: 4-hydroxy-3-prenylbenzoate synthase.
- 3-Dimethylallyl-4-hydroxybenzoate + 3-Amino-4,7-dihydroxy-8-chlorocoumarin <=> Chlorobiocic acid. Reaction R06776: 3-Amino-4,7-dihydroxy-8-chlorocoumarin + 3-Dimethylallyl-4-hydroxybenzoate <=> Chlorobiocic acid.
- Chlorobiocic acid <=> Novclobiocin 105. Reaction R06773: Chlorobiocic acid + dTDP-5-dimethyl-L-lyxose <=> Novclobiocin 105 + dTDP.
- Novclobiocin 105 <=> Novclobiocin 104. Reaction R06774: Novclobiocin 105 + S-Adenosyl-L-methionine <=> Novclobiocin 104 + S-Adenosyl-L-homocysteine.
- 3-Amino-4,7-dihydroxycoumarin + 3-Dimethylallyl-4-hydroxybenzoate <=> 8-Demethylnovobiocic acid. Reaction R10453: ATP + 3-Dimethylallyl-4-hydroxybenzoate + 3-Amino-4,7-dihydroxycoumarin <=> AMP + Diphosphate + 8-Demethylnovobiocic acid [EC 6.3.1.15]. Enzyme: 8-demethylnovobiocic acid synthase.
- 8-Demethylnovobiocic acid <=> Novobiocic acid. Reaction R10454: S-Adenosyl-L-methionine + 8-Demethylnovobiocic acid <=> S-Adenosyl-L-homocysteine + Novobiocic acid [EC 2.1.1.284]. Enzyme: 8-demethylnovobiocic acid C8-methyltransferase.
- Novobiocic acid <=> Demethyldecarbamoylnovobiocin. Reaction R06770: Novobiocic acid + dTDP-5-dimethyl-L-lyxose <=> Demethyldecarbamoylnovobiocin + dTDP [EC 2.4.1.302]. Enzyme: L-demethylnoviosyl transferase.
- Demethyldecarbamoylnovobiocin <=> Decarbamoylnovobiocin. Reaction R06771: Demethyldecarbamoylnovobiocin + S-Adenosyl-L-methionine <=> Decarbamoylnovobiocin + S-Adenosyl-L-homocysteine [EC 2.1.1.285]. Enzyme: demethyldecarbamoylnovobiocin O-methyltransferase.
- Decarbamoylnovobiocin <=> Novobiocin. Reaction R06772: Decarbamoylnovobiocin + Carbamoyl phosphate <=> Novobiocin + Orthophosphate [EC 2.1.3.12]. Enzyme: decarbamoylnovobiocin carbamoyltransferase.
- Ethanol <=> Acetaldehyde. Reaction R00746: Ethanol + NADP+ <=> Acetaldehyde + NADPH + H+ [EC 1.1.1.2, 1.1.1.71]. Enzyme: alcohol dehydrogenase (NADP+).
- Acetaldehyde <=> Acetate. Reaction R00710: Acetaldehyde + NAD+ + H2O <=> Acetate + NADH + H+ [EC 1.2.1.3, 1.2.1.5]. Enzyme: aldehyde dehydrogenase (NAD+).
- Acetate <=> Acetyl-CoA. Reaction R00235: ATP + Acetate + CoA <=> AMP + Diphosphate + Acetyl-CoA [EC 6.2.1.1]. Enzyme: acetate---CoA ligase.
- L-Threonine <=> Glycine. Reaction R00751: L-Threonine <=> Glycine + Acetaldehyde [EC 4.1.2.48, 4.1.2.5]. Enzyme: low-specificity L-threonine aldolase.
- Ethanol <=> Acetaldehyde. Reaction R00754: Ethanol + NAD+ <=> Acetaldehyde + NADH + H+ [EC 1.1.1.1, 1.1.1.71]. Enzyme: alcohol dehydrogenase.
- D-Fructose 6-phosphate <=> D-Glucosamine 6-phosphate. Reaction R00768: L-Glutamine + D-Fructose 6-phosphate <=> L-Glutamate + D-Glucosamine 6-phosphate [EC 2.6.1.16]. Enzyme: 5.3.1.20 ribose isomerase.
- Reaction R00959: D-Glucose 1-phosphate <=> alpha-D-Glucose 6-phosphate [EC 5.4.2.2, 5.4.2.5]. Enzyme: 2.7.5.2 Transferred to.
- Reaction R02739: alpha-D-Glucose 6-phosphate <=> beta-D-Glucose 6-phosphate [EC 5.1.3.15, 5.3.1.9]. Enzyme: glucose-6-phosphate 1-epimerase.
- beta-D-Glucose 6-phosphate <=> D-Glucono-1,5-lactone 6-phosphate. Reaction R02736: beta-D-Glucose 6-phosphate + NADP+ <=> D-Glucono-1,5-lactone 6-phosphate + NADPH + H+ [EC 1.1.1.363, 1.1.1.49]. Enzyme: glucose-6-phosphate dehydrogenase [NAD(P)+].
- D-Glucono-1,5-lactone 6-phosphate <=> 6-Phospho-D-gluconate. Reaction R02035: D-Glucono-1,5-lactone 6-phosphate + H2O <=> 6-Phospho-D-gluconate [EC 3.1.1.31]. Enzyme: 6-phosphogluconolactonase.
- Reaction R03321: beta-D-Glucose 6-phosphate <=> beta-D-Fructose 6-phosphate [EC 5.3.1.9]. Enzyme: glucose-6-phosphate isomerase.
- beta-D-Fructose 6-phosphate <=> D-Mannose 6-phosphate. Reaction R01819: D-Mannose 6-phosphate <=> beta-D-Fructose 6-phosphate [EC 5.3.1.8]. Enzyme: mannose-6-phosphate isomerase.
- Reaction R01818: D-Mannose 6-phosphate <=> D-Mannose 1-phosphate [EC 5.4.2.8]. Enzyme: phosphomannomutase.
- Reaction R11429: D-Mannose 1-phosphate <=> NDP-D-mannose.
- Reaction R11430: NDP-D-mannose <=> NDP-4-oxo-6-deoxy-D-mannose.
- Reaction R11431: NDP-4-oxo-6-deoxy-D-mannose <=> NDP-2,6-dideoxy-D-glycero-hex-2-enos-4-ulose.
- Reaction R11432: NDP-2,6-dideoxy-D-glycero-hex-2-enos-4-ulose <=> NDP-2-amino-4-oxo-2,6-dideoxy-D-galactose.
- Reaction R11433: NDP-2-amino-4-oxo-2,6-dideoxy-D-galactose <=> NDP-2-amino-2,6-dideoxy-D-galactose.
- Reaction R11434: NDP-2-amino-2,6-dideoxy-D-galactose <=> NDP-2-methylamino-2,6-dideoxy-D-galactose [EC 2.1.1.-].
- D-Glyceraldehyde 3-phosphate + beta-D-Fructose 6-phosphate <=> D-Xylulose 5-phosphate + D-Erythrose 4-phosphate. Reaction R01830: beta-D-Fructose 6-phosphate + D-Glyceraldehyde 3-phosphate <=> D-Erythrose 4-phosphate + D-Xylulose 5-phosphate [EC 2.2.1.1]. Enzyme: transketolase.
- beta-D-Fructose 6-phosphate <=> beta-D-Fructose 1,6-bisphosphate. Reaction R02073: Diphosphate + beta-D-Fructose 6-phosphate <=> Orthophosphate + beta-D-Fructose 1,6-bisphosphate [EC 2.7.1.90]. Enzyme: diphosphate---fructose-6-phosphate 1-phosphotransferase.
- beta-D-Fructose 1,6-bisphosphate <=> D-Glyceraldehyde 3-phosphate + Glycerone phosphate. Reaction R01070: beta-D-Fructose 1,6-bisphosphate <=> Glycerone phosphate + D-Glyceraldehyde 3-phosphate [EC 4.1.2.13]. Enzyme: fructose-bisphosphate aldolase.
- Reaction R01015: D-Glyceraldehyde 3-phosphate <=> Glycerone phosphate [EC 5.3.1.1]. Enzyme: triose-phosphate isomerase.
- D-Glyceraldehyde 3-phosphate <=> 3-Phospho-D-glyceroyl phosphate. Reaction R01061: D-Glyceraldehyde 3-phosphate + Orthophosphate + NAD+ <=> 3-Phospho-D-glyceroyl phosphate + NADH + H+ [EC 1.2.1.12, 1.2.1.59]. Enzyme: glyceraldehyde-3-phosphate dehydrogenase (phosphorylating).
- D-Glyceraldehyde 3-phosphate <=> 3-Phospho-D-glyceroyl phosphate. Reaction R01063: D-Glyceraldehyde 3-phosphate + Orthophosphate + NADP+ <=> 3-Phospho-D-glyceroyl phosphate + NADPH + H+ [EC 1.2.1.13, 1.2.1.59]. Enzyme: glyceraldehyde-3-phosphate dehydrogenase (NADP+) (phosphorylating).
- D-Glyceraldehyde 3-phosphate + Sedoheptulose 7-phosphate <=> D-Ribose 5-phosphate + D-Xylulose 5-phosphate. Reaction R01641: Sedoheptulose 7-phosphate + D-Glyceraldehyde 3-phosphate <=> D-Ribose 5-phosphate + D-Xylulose 5-phosphate [EC 2.2.1.1]. Enzyme: transketolase.
- D-Ribose 5-phosphate <=> 5-Phospho-alpha-D-ribose 1-diphosphate. Reaction R01049: ATP + D-Ribose 5-phosphate <=> AMP + 5-Phospho-alpha-D-ribose 1-diphosphate [EC 2.7.6.1]. Enzyme: ribose-phosphate diphosphokinase.
- Reaction R01056: D-Ribose 5-phosphate <=> D-Ribulose 5-phosphate [EC 5.3.1.6]. Enzyme: ribose-5-phosphate isomerase.
- D-Glyceraldehyde 3-phosphate + Sedoheptulose 7-phosphate <=> D-Erythrose 4-phosphate + beta-D-Fructose 6-phosphate. Reaction R01827: Sedoheptulose 7-phosphate + D-Glyceraldehyde 3-phosphate <=> D-Erythrose 4-phosphate + beta-D-Fructose 6-phosphate [EC 2.2.1.2]. Enzyme: transaldolase.
- beta-D-Fructose 6-phosphate <=> beta-D-Fructose 1,6-bisphosphate. Reaction R04779: ATP + beta-D-Fructose 6-phosphate <=> ADP + beta-D-Fructose 1,6-bisphosphate [EC 2.7.1.11]. Enzyme: 6-phosphofructokinase.
- beta-D-Fructose 6-phosphate <=> beta-D-Fructose 1,6-bisphosphate. Reaction R04780: beta-D-Fructose 1,6-bisphosphate + H2O <=> beta-D-Fructose 6-phosphate + Orthophosphate [EC 3.1.3.11]. Enzyme: fructose-bisphosphatase.
- beta-D-Fructose 6-phosphate <=> beta-D-Fructose 1,6-bisphosphate. Reaction R09084: beta-D-Fructose 6-phosphate + ADP <=> beta-D-Fructose 1,6-bisphosphate + AMP [EC 2.7.1.146]. Enzyme: ADP-specific phosphofructokinase.
- beta-D-Glucose 6-phosphate <=> D-Glucono-1,5-lactone 6-phosphate. Reaction R10907: beta-D-Glucose 6-phosphate + NAD+ <=> D-Glucono-1,5-lactone 6-phosphate + NADH + H+ [EC 1.1.1.363, 1.1.1.388]. Enzyme: glucose-6-phosphate dehydrogenase [NAD(P)+].
- Reaction R02740: alpha-D-Glucose 6-phosphate <=> beta-D-Fructose 6-phosphate [EC 5.3.1.9]. Enzyme: glucose-6-phosphate isomerase.
- L-Threonine <=> 2-Oxobutanoate. Reaction R00996: L-Threonine <=> 2-Oxobutanoate + Ammonia [EC 4.3.1.19]. Enzyme: threonine ammonia-lyase.
- 2-Oxobutanoate <=> (S)-2-Aceto-2-hydroxybutanoate. Reaction R08648: Pyruvate + 2-Oxobutanoate <=> (S)-2-Aceto-2-hydroxybutanoate + CO2 [EC 2.2.1.6]. Enzyme: 4.1.3.19 Transferred to.
- Reaction R05069: (S)-2-Aceto-2-hydroxybutanoate <=> (R)-3-Hydroxy-3-methyl-2-oxopentanoate [EC 1.1.1.86, 5.4.99.3]. Enzyme: ketol-acid reductoisomerase (NADP+).
- 5-Phosphoribosylamine <=> 5-Phospho-alpha-D-ribose 1-diphosphate. Reaction R01072: 5-Phosphoribosylamine + Diphosphate + L-Glutamate <=> L-Glutamine + 5-Phospho-alpha-D-ribose 1-diphosphate + H2O [EC 2.4.2.14]. Enzyme: amidophosphoribosyltransferase.
